tryptase
KEGG ortholog K01340
EC: 3.4.21.59

Pathways
- Influenza A (map05164)

Functional classification
- KEGG Orthology (KO) > Brite Hierarchies > Protein families: metabolism > Peptidases and inhibitors
- Enzymes > 3. Hydrolases > 3.4  Acting on peptide bonds (peptidases) > 3.4.21  Serine endopeptidases > 3.4.21.59  tryptase
- Peptidases and inhibitors > Serine peptidases > Family S1: chymotrypsin family

Genes in model organisms
- Homo sapiens (human): TPSD1, TPSB2, TPSAB1
- Mus musculus (house mouse): Tpsab1, Tpsb2
- Rattus norvegicus (rat): Tpsb2, Tpsab1

References
- Miller JS et al. Cloning and characterization of complementary DNA for human tryptase. J Clin Invest 84:1188-95 (1989) PMID:2677049
- Wang HW et al. Delta tryptase is expressed in multiple human tissues, and a recombinant form has proteolytic activity. J Immunol 169:5145-52 (2002) PMID:12391231
